Metabolic requirements of effector CD8+ T cells (Teff)
Sugar or Fat?—Metabolic Requirements for Immunity to Viral Infections. Hesham M. Shehata, et al. Front Immunol. 2017;8:1311. PMC5649203, F2

Metabolic requirements of effector CD8+ T cells (Teff). Early generation of effector cells requires a metabolic reprogramming from OXPHOS and FAO toward aerobic glycolysis with increased OXPHOS driven by FAO in late effector stage. A hallmark of aerobic glycolysis is elevated aerobic glycolysis and secretion of lactate. PPP intermediates are elevated to support synthesis of nucleotides, proteins and lipids for cell growth, proliferation, and effector responses. In activated effector cells, the HBP may utilize F-6-P to form glucosamine-6-phosphate by glutamine-fructose-6-phosphate transaminase in the presence of glutamine. This is a key step in the production of UDP-GlcNAc, a substrate for protein glycosylation. GAPDH a key glycolytic enzyme may disengage the 3′-UTR of effector cytokines to perform its metabolic role, thereby inducing cytokine production. Activated effector cells also increase glutamine uptake which generates α-KG via anaplerosis. This α-KG supports the TCA cycle under condition of limited pyruvate and acetyl-CoA. α-KG may also directly activate mTOR. CPT1a, carnitine palmitoyltransferase 1A; FAs, fatty acids; FAO, fatty-acid oxidation; F-6-P, fructose-6-phosphate; GAPDH, glyceraldehyde 3-phosphate dehydrogenase; HBP, hexosamine biosynthetic pathway; α-KG, α-ketoglutarate; OXPHOS, oxidative phosphorylation; PPP, pentose phosphate pathway; mTOR, mechanistic target of rapamycin; TCA, tricarboxylic acid cycle; UDP-GlcNAc, uridine diphosphate N-acetyl glucosamine; 3′-UTR, three prime untranslated region.

Candidate Homo sapiens genes, from OCR of the figure and alias matching: CPT1A, CD36, MTOR
